unsaturated, even numbered fatty acid β-oxidation

12 reactions in ModelSEED biochemistry, ordered through shared intermediates.

1. R05595 (rxn03874): H2O + Crotonyl-CoA <=> 3-Hydroxybutanoyl-CoA. EC 4.2.1.119, 4.2.1.17, 4.2.1.55; dG'0 -0.9 +/- 0.2 kcal/mol (openTECR)
2. 3-hydroxybutyryl-CoA epimerase (rxn20483): D-3-HYDROXYACYL-COA <=> L-3-HYDROXYACYL-COA. EC 5.1.2.3
3. long-chain enoyl coenzyme A hydratase (rxn19657): L-3-HYDROXYACYL-COA <=> H2O + TRANS-D2-ENOYL-COA. EC 4.2.1.150, 4.2.1.17, 4.2.1.74
4. 3-hydroxy-behenoyl-CoA dehydratase (rxn22098): (3R)-3-hydroxy-behenoyl-CoA <=> H2O + (2E)-docosenoyl-CoA. EC 4.2.1.-, 4.2.1.119; dG'0 0.6 +/- 0.4 kcal/mol (eQuilibrator)
5. 3-hydroxy-lignoceroyl-CoA dehydratase (rxn22099): (3R)-3-hydroxy-lignoceroyl-CoA <=> H2O + (2E)-lignocerenoyl-CoA. EC 4.2.1.-, 4.2.1.119; dG'0 0.6 +/- 0.4 kcal/mol (eQuilibrator)
6. 3-hydroxy-cerotoyl-CoA dehydratase (rxn22100): (3R)-3-hydroxy-cerotoyl-CoA <=> H2O + (2E)-cerotenoyl-CoA. EC 4.2.1.-, 4.2.1.119; dG'0 0.6 +/- 0.4 kcal/mol (eQuilibrator)
7. 3-hydroxy-arachidoyl-CoA dehydratase (rxn23565): (3R)-3-hydroxy-arachidoyl-CoA <=> H2O + (2E)-arachidoenoyl-CoA. EC 4.2.1.-, 4.2.1.119; dG'0 0.6 +/- 0.4 kcal/mol (eQuilibrator)
8. AtECH2 (rxn24390): D-3-HYDROXYACYL-COA <=> H2O + TRANS-D2-ENOYL-COA. EC 4.2.1.119, 4.2.1.17
9. 3-hydroxystearoyl-dehydratase (rxn24391): (3R)-3-hydroxy-stearoyl-CoA <=> H2O + (2E)-Octadecenoyl-CoA. EC 4.2.1.-, 4.2.1.119; dG'0 0.6 +/- 0.4 kcal/mol (eQuilibrator)
10. RXN-7835.c (rxn24470): NADPH + 2-trans-4-cis-dienoyl-CoAs <=> NADP + H+ + Trans-3-enoyl-CoAs. EC 1.3.1.34
11. RXN-7836.c (rxn24471): Trans-3-enoyl-CoAs <=> TRANS-D2-ENOYL-COA. EC 5.3.3.8
12. AtECH2 (rxn37285): (R)-3-hydroxydecanoyl-CoA <=> H2O + (2E)-Decenoyl-CoA. EC 4.2.1.119; dG'0 0.6 +/- 0.4 kcal/mol (eQuilibrator)

Classes: Fatty Acid Degradation; Fatty Acid and Lipid Degradation; Degradation/Utilization/Assimilation